2 reactions in ModelSEED biochemistry, ordered through shared intermediates.

1. NAD + CoA + 3-Oxopropanoate <=> NADH + CO2 + Acetyl-CoA
  3-Oxopropanoate:NAD+ oxidoreductase (decarboxylating, CoA-acetylating), rxn00501; EC 1.2.1.18, 1.2.1.27
2. L-Alanine + 3-Oxopropanoate <=> Pyruvate + beta-Alanine
  L-Alanine:3-oxopropanoate aminotransferase, rxn00656; EC 2.6.1.18; dG'0 1.0 +/- 0.0 kcal/mol (openTECR)

These steps belong to the MetaCyc pathway β-alanine degradation II.
Classes: β-Alanine Degradation; Other Amino Acid Degradation; Amino Acid Degradation; Degradation/Utilization/Assimilation